One subsystem of Published model iCB925, a genome-scale metabolic model of an organism that the file does not name: 62 reactions and 92 genes.
The model file names no subsystems; reactions are grouped by the subsystem or pathway that their identifiers have in BiGG, VMH, KEGG or MetaCyc, so a group may be only a fragment of its pathway.

- arbt6p + h2o → g6p + hqn in the cytoplasm. Arbutin 6-phosphate glucohydrolase (EC 3.2.1.86), encoded by Cbei_4805 or Cbei_0701.
- h2o + suc6p ⇌ fru + g6p in the cytoplasm. Beta-fructofuranosidase (EC 3.2.1.26), encoded by Cbei_3877 or Cbei_5010 or Cbei_3773.
- atp + fru → adp + f6p + h in the cytoplasm. Hexokinase (D-fructose:ATP) (EC 2.7.1.1, 2.7.1.4), encoded by Cbei_3497 or Cbei_5009 or Cbei_4565.
- mnl1p + nad ⇌ f6p + h + nadh in the cytoplasm. Mannitol-1-phosphate 5-dehydrogenase (EC 1.1.1.17), encoded by Cbei_0245 or Cbei_0531.
- man6p ⇌ f6p in the cytoplasm. Mannose-6-phosphate isomerase (EC 5.3.1.8), encoded by Cbei_0996.
- nad + sbt6p ⇌ f6p + h + nadh in the cytoplasm. Sorbitol-6-phosphate dehydrogenase (EC 1.1.1.140), encoded by Cbei_0340.
- glc-D ⇌ fru in the cytoplasm. Xylose isomerase (EC 5.3.1.5), encoded by Cbei_2383.
- g1p ⇌ g6p in the cytoplasm. Phosphoglucomutase (EC 5.4.2.2, 5.4.2.5, 5.4.2.8), encoded by Cbei_0983.
- acgam6p + h2o → ac + gam6p in the cytoplasm. N-acetylglucosamine-6-phosphate deacetylase (EC 3.5.1.25), encoded by Cbei_4564.
- gam6p + h2o → f6p + nh4 in the cytoplasm. Glucosamine-6-phosphate deaminase (EC 3.5.99.6), encoded by Cbei_4562.
- glyc + nad → glyald + h + nadh in the cytoplasm. Alcohol dehydrogenase (glycerol) (EC 1.1.1.21, 1.1.1.72), encoded by Cbei_4552 or Cbei_4933.
- altrn → 2ddglcn + h2o in the cytoplasm. Altronate hydrolase (EC 4.2.1.7), encoded by Cbei_1839.
- 2ddglcn + atp → 2ddg6p + adp + h in the cytoplasm. 2-dehydro-3-deoxygluconokinase (EC 2.7.1.178, 2.7.1.45), encoded by Cbei_1837 or Cbei_4648.
- arab-L ⇌ rbl-L in the cytoplasm. L-arabinose isomerase (EC 5.3.1.4, 5.3.1.5), encoded by Cbei_4457 or Cbei_4452.
- atp + rbl-L → adp + h + ru5p-L in the cytoplasm. L-ribulokinase (L-ribulose) (EC 2.7.1.16), encoded by Cbei_4457.
- ru5p-L ⇌ xu5p-D in the cytoplasm. L-ribulose-phosphate 4-epimerase (EC 5.1.3.4), encoded by Cbei_0549 or Cbei_4455.
- 23dappa + h2o → 2 nh4 + pyr in the cytoplasm. 2,3-diaminopropionate amonnia lyase (EC 4.3.1.15), encoded by Cbei_1977.
- 2dglcn + nad → 3ddgc + h + nadh in the cytoplasm. DGC3D (EC 1.1.1.125), encoded by Cbei_0460 or Cbei_0448.
- 25dkglcn + h + nadph → 2dhguln + nadp in the cytoplasm. 2,5-diketo-D-gluconate reductase, encoded by Cbei_3512 or Cbei_3724.
- atp + drib ⇌ 2dr5p + adp + h in the cytoplasm. Deoxyribokinase (EC 2.7.1.15), encoded by Cbei_4076.
- 2dr5p ⇌ acald + g3p in the cytoplasm. Deoxyribose-phosphate aldolase (EC 4.1.2.4), encoded by Cbei_0748 or Cbei_3120 or Cbei_4143.
- acald + h2o + nad → ac + 2 h + nadh in the cytoplasm. Aldehyde dehydrogenase (acetaldehyde, NAD) (EC 1.2.1.3, 1.2.1.5), encoded by Cbei_0727 or Cbei_1953.
- tagdp-D ⇌ dhap + g3p in the cytoplasm. Tagatose-bisphosphate aldolase (EC 4.1.2.40), encoded by Cbei_1903.
- fc1p ⇌ dhap + lald-L in the cytoplasm. L-fuculose 1-phosphate aldolase (EC 4.1.2.17), encoded by Cbei_3277.
- dhap + h + nadph → glyc3p + nadp in the cytoplasm. Glycerol-3-phosphate dehydrogenase (NADP) (EC 1.1.1.94), encoded by Cbei_1135 or Cbei_2503.
- rml1p ⇌ dhap + lald-L in the cytoplasm. Rhamnulose-1-phosphate aldolase (EC 4.1.2.19), encoded by Cbei_0454.
- 2dr1p ⇌ 2dr5p in the cytoplasm. Phosphopentomutase 2 (deoxyribose) (EC 5.4.2.7), encoded by Cbei_3127.
- fuc-L ⇌ fcl-L in the cytoplasm. L-fucose isomerase (EC 5.3.1.3), encoded by Cbei_2389 or Cbei_4681.
- atp + fcl-L → adp + fc1p + h in the cytoplasm. L-fuculokinase (EC 2.7.1.51), encoded by Cbei_2384.
- atp + f1p → adp + fdp + h in the cytoplasm. Fructose-1-phosphate kinase (EC 2.7.1.56), encoded by Cbei_1843.
- h2o + melib → gal + glc-D in the cytoplasm. A-galactosidase (melibiose) (EC 3.2.1.22), encoded by Cbei_4441 or Cbei_4442 or Cbei_4359.
- galt1p + nad ⇌ h + nadh + tag6p-D in the cytoplasm. Galactitol-1-phosphate dehydrogenase (EC 1.1.1.251, 1.1.1.), encoded by Cbei_0685 or Cbei_3890.
- atp + tag6p-D → adp + h + tagdp-D in the cytoplasm. Phosphofructokinase (EC 2.7.1.11, 2.7.1.144, 2.7.1.56), encoded by Cbei_0998 or Cbei_4852.
- glyc + nad → dha + h + nadh in the cytoplasm. Glycerol dehydrogenase (EC 1.1.1.6), encoded by Cbei_2753.
- dha + pep → dhap + pyr in the cytoplasm. Dihydroxyacetone phosphotransferase (EC 2.7.1.121), encoded by Cbei_2149.
- atp + glyc → adp + glyc3p + h in the cytoplasm. Glycerol kinase (EC 2.7.1.30), encoded by Cbei_4509.
- atp + glcn → 6pgc + adp + h in the cytoplasm. Gluconokinase (EC 2.7.1.12), encoded by Cbei_2384.
- glcur ⇌ fruur in the cytoplasm. Glucuronate isomerase (D-glucuronate) (EC 5.3.1.12), encoded by Cbei_4082 or Cbei_4657 or Cbei_1832.
- mana + nad ⇌ fruur + h + nadh in the cytoplasm. Mannonate oxidoreductase (EC 1.1.1.57), encoded by Cbei_4083 or Cbei_4658 or Cbei_1833.
- galur ⇌ tagur in the cytoplasm. Glucuronate isomerase (D-galacturonate) (EC 5.3.1.12), encoded by Cbei_4082 or Cbei_4657 or Cbei_1833.
- h + hpyr + nadh → glyc-R + nad in the cytoplasm. Hydroxypyruvate reductase (NADH) (EC 1.1.1.26, 1.1.1.29, 1.1.1.81), encoded by Cbei_1946.
- h2o + lcts → gal + glc-D in the cytoplasm. B-galactosidase (EC 3.2.1.108, 3.2.1.23), encoded by Cbei_1232 or Cbei_1236.
- mana → 2ddglcn + h2o in the cytoplasm. D-mannonate hydrolyase (EC 4.2.1.8), encoded by Cbei_4659 or Cbei_2200 or Cbei_4084.
- 2obut + coa → for + ppcoa in the cytoplasm. 2-Oxobutanoate formate lyase (EC 2.3.1, 2.3.1.54), encoded by Cbei_1011 or Cbei_4061.
- pi + ppcoa → coa + ppap in the cytoplasm. Phosphate acetyltransferase (EC 2.3.1.222, 2.3.1.8), encoded by Cbei_1164.
- atp + coa + pac → amp + phaccoa + ppi in the cytoplasm. Phenylacetate-CoA ligase (EC 6.2.1.30), encoded by Cbei_0675.
- 2pglyc + h2o → glyclt + pi in the cytoplasm. Phosphoglycolate phosphatase (EC 3.1.3.18), encoded by Cbei_2326 or Cbei_3741.
- glyclt + q8 → glx + q8h2 in the cytoplasm. Glycolate oxidase, encoded by Cbei_0312.
- man6p ⇌ man1p in the cytoplasm. Phosphomannomutase (EC 5.4.2.8), encoded by Cbei_0550 or Cbei_0228 or Cbei_0983.
- r1p ⇌ r5p in the cytoplasm. Phosphopentomutase (EC 5.4.2, 5.4.2.2, 5.4.2.7), encoded by Cbei_3127.
- atp + rib-D → adp + h + r5p in the cytoplasm. Ribokinase (EC 2.7.1.15), encoded by Cbei_4076.
- rmn ⇌ rml in the cytoplasm. L-rhamnose isomerase (EC 5.3.1.14), encoded by Cbei_0446.
- atp + rml → adp + h + rml1p in the cytoplasm. Rhamnulokinase (EC 2.7.1.5), encoded by Cbei_0445.
- tartr-L → h2o + oaa in the cytoplasm. L(+)-tartrate dehydratase (EC 4.2.1.32), encoded by Cbei_0189.
- h2o + tre6p → g6p + glc-D in the cytoplasm. Trehalose-6-phosphate hydrolase (EC 3.2.1.122, 3.2.1.93), encoded by Cbei_2321.
- udpg → udpgal in the cytoplasm. UDPglucose 4-epimerase (EC 5.1.3.2), encoded by Cbei_4420 or Cbei_4712.
- gal1p + udpg ⇌ g1p + udpgal in the cytoplasm. UDPglucose--hexose-1-phosphate uridylyltransferase (EC 2.7.7.12), encoded by Cbei_4421.
- xyl-D ⇌ xylu-D in the cytoplasm. Xylose isomerase (EC 5.3.1.5), encoded by Cbei_2383.
- atp + xylu-D → adp + h + xu5p-D in the cytoplasm. Xylulokinase (EC 2.7.1.17), encoded by Cbei_2384.
- malt + malttr → glc-D + maltttr in the cytoplasm. Amylomaltase (maltotriose) (EC 2.4.1.25), encoded by Cbei_0864 or Cbei_0233.
- maltttr + pi → g1p + malttr in the cytoplasm. Maltodextrin phosphorylase (maltohexaose) (EC 2.4.1.1), encoded by Cbei_0865 or Cbei_0285 or Cbei_4907.
- h2o + malttr → glc-D + malt in the cytoplasm. Maltodextrin glucosidase (maltotriose) (EC 3.2.1.20), encoded by Cbei_4655 or Cbei_4653 or Cbei_1443.

Genes: Cbei_4805, Cbei_0701, Cbei_4564, Cbei_4552, Cbei_4933, Cbei_0727, Cbei_1953, Cbei_1839, Cbei_0864, Cbei_0233, Cbei_4457, Cbei_4452, Cbei_1977, Cbei_1837, Cbei_4648, Cbei_0460, Cbei_0448, Cbei_2149, Cbei_3512, Cbei_3724, Cbei_4076, Cbei_0748, Cbei_3120, Cbei_4143, Cbei_2389, Cbei_4681, Cbei_2384, Cbei_3277, Cbei_3877, Cbei_5010, Cbei_3773, Cbei_1843, Cbei_1135, Cbei_2503, Cbei_4562, Cbei_4441, Cbei_4442, Cbei_4359, Cbei_0685, Cbei_3890, Cbei_2753, Cbei_0312, Cbei_4509, Cbei_4082, Cbei_4657, Cbei_1832, Cbei_1833, Cbei_3497, Cbei_5009, Cbei_4565, Cbei_1946, Cbei_1232, Cbei_1236, Cbei_0245, Cbei_0531, Cbei_0996, Cbei_4083, Cbei_4658, Cbei_4655, Cbei_4653, Cbei_1443, Cbei_0865, Cbei_0285, Cbei_4907, Cbei_4659, Cbei_2200, Cbei_4084, Cbei_1011, Cbei_4061, Cbei_0675, Cbei_0998, Cbei_4852, Cbei_2326, Cbei_3741, Cbei_0983, Cbei_0550, Cbei_0228, Cbei_3127, Cbei_1164, Cbei_0549, Cbei_4455, Cbei_0446, Cbei_0445, Cbei_0454, Cbei_0340, Cbei_0189, Cbei_1903, Cbei_2321, Cbei_4420, Cbei_4712, Cbei_4421, Cbei_2383

Subsystem: Alternate Carbon Metabolism